Urotensin-2 receptor (gene UTS2R, UniProt Q9UKP6, HMDBP08097, locus 17q25.3); also called G-protein coupled receptor 14, UR-2-R, UR-II-R, Urotensin II receptor

Organism: Homo sapiens
Location: Cell membrane; Multi-pass membrane protein
General function: Involved in G-protein coupled receptor protein signaling pathway
Specific function: High affinity receptor for urotensin-2 and urotensin-2B. The activity of this receptor is mediated by a G-protein that activate a phosphatidylinositol-calcium second messenger system
Domains: 7tm_1 (PF00001)

Associated metabolites
Calcium

Gene Ontology
Component: cell part; integral to membrane; intrinsic to membrane; membrane part
Function: urotensin ii receptor activity; molecular transducer activity; signal transducer activity; receptor activity; peptide receptor activity, g-protein coupled; peptide receptor activity
Process: signaling; g-protein coupled receptor protein signaling pathway; cell surface receptor linked signaling pathway; signaling pathway

References
PMID 15489334, PMID 16959974, PMID 10499587, PMID 14550283